Pathway figure: Conditional antagonism in co-cultures of Pseudomonas aeruginosa and Candida albicans: An intersection of ethanol and phosphate signaling distilled from dual-seq transcriptomics
Paper: Conditional antagonism in co-cultures of Pseudomonas aeruginosa and Candida albicans: An intersection of ethanol and phosphate signaling distilled from dual-seq transcriptomics. Georgia Doing, et al. PLoS Genet. 2020 Aug;16(8):e1008783. PMC7480860, F1

Caption: A) Co-cultures of P.a. wild type (WT) and mutants lacking phenazine biosynthesis operons (Δphz1 or Δphz2) were inoculated onto 72 h-old lawns of C.a. WT, adh1Δ/Δ and adh1Δ/Δ reconstituted with ADH1 (adh1Δ/ADH1). The red pigmentation indicates production of the phenazine 5-MPCA by P.a. B) Dual-seq allowed for parallel analyses of P.a. (green) and C.a. (red or pink) mRNA expression profiles from co-culture lawns to survey the effects of ethanol (green oval) and 5-MPCA (red oval) on gene expression. C) Principle component analysis (PCA) of TPM (transcripts per kilobase per million reads) from transcriptome profiles of P.a. grown alone (No C.a.), P.a. grown with C.a. WT, and P.a. grown with C.a. adh1Δ/Δ. D) PCA of gene expression profiles of C.a. WT and C.a. adh1Δ/Δ grown in mono-culture (No P.a.) or co-cultures with P.a. WT. E) Pathway analysis of DEGs from co-cultures of P.a. with C.a. WT compared to with C.a. adh1Δ/Δ. P.a. pathways were phenazine (PCN, 1-OH-P, 5-MCPA) biosynthesis and pyochelin (PCH) biosynthesis pathways. Inset shows increase in siderophore-derived fluorescence of co-cultures of P.a. with C.a. adh1Δ/Δ which is consistent with increased PCH production. C.a. pathways included amino acid metabolism, sulfur (S) metabolism, peroxisomal transport, fatty acid beta-oxidation, glycolysis, cation (e.g. Fe) import, base excision and mismatch DNA repair. Red arrows indicate higher expression in co-cultures with C.a. WT and blue arrows indicate higher expression in co-cultures with C.a. adh1Δ/Δ. P-values are from hypergeometric over-representation tests, FDR corrected.
